TAF6L (Homo sapiens): relations recorded in Comparative Toxicogenomics Database

TAF6L is affected by 17beta-estradiol [PMID 31614463]; FR900359 [PMID 37730182]; aristolochic acid A [PMID 33212167]; atrazine [PMID 22378314]; benzo[a]pyrene [PMID 27901495]; bisphenol A [PMID 29275510, 31601247]; caffeine [PMID 35688186]; doxorubicin [PMID 29803840]; fulvestrant [PMID 31601247]; leflunomide [PMID 28988120]; methylmercury chloride [PMID 28001369]; valproic acid [PMID 25979313, 28001369, 29154799]; vanadyl sulfate [PMID 16330358].